Membrane Lipid Metabolism in Shigella flexneri 5 str. 8401
Subsystem of iSFV_1184, a genome-scale metabolic model of Shigella flexneri 5 str. 8401. It holds 52 reactions and 14 genes.

1. Acyl-CoA dehydrogenase (butanoyl-CoA), EC 1.3.99.3, 1.3.8.1, 1.3.99.-, 1.3.3.6, 1.3.8.7
   Butanoyl-CoA + FAD <=> Crotonoyl-CoA + FADH2  (cytosol)
   Genes: yafH [SFV_0307]
   Rhea 24006, 30733; KEGG R01175; MetaNetX MNXR95302

2. 3-hydroxyacyl-CoA dehydratase (3-hydroxybutanoyl-CoA), EC 4.2.1.150, 4.2.1.17, 4.2.1.55
   (S)-3-Hydroxybutanoyl-CoA <=> Crotonoyl-CoA + H2O  (cytosol)
   Genes: fadB [SFV_3654] or SFV_2409
   Rhea 26559, 26558; KEGG R03026; MetaNetX MNXR97883

3. Acyl-CoA dehydrogenase (hexanoyl-CoA), EC 1.3.99.3
   FAD + Hexanoyl-CoA (n-C6:0CoA) <=> FADH2 + Trans-Hex-2-enoyl-CoA  (cytosol)
   Genes: yafH [SFV_0307]
   MetaNetX MNXR95303

4. 3-hydroxyacyl-CoA dehydratase (3-hydroxyhexanoyl-CoA), EC 4.2.1.17, 4.2.1.74
   (S)-3-Hydroxyhexanoyl-CoA <=> H2O + Trans-Hex-2-enoyl-CoA  (cytosol)
   Genes: fadB [SFV_3654] or SFV_2409
   Rhea 30548, 30547; KEGG R04749; MetaNetX MNXR97886

5. Acyl-CoA dehydrogenase (octanoyl-CoA), EC 1.3.99.3, 1.3.99.-, 1.3.3.6, 1.3.8.8, 1.3.8.7
   FAD + Octanoyl-CoA (n-C8:0CoA) <=> FADH2 + Trans-Oct-2-enoyl-CoA  (cytosol)
   Genes: yafH [SFV_0307]
   Rhea 48182, 30945; KEGG R03777; MetaNetX MNXR95304

6. 3-hydroxyacyl-CoA dehydratase (3-hydroxyoctanoyl-CoA), EC 4.2.1.17, 4.2.1.74
   (S)-3-Hydroxyoctanoyl-CoA <=> H2O + Trans-Oct-2-enoyl-CoA  (cytosol)
   Genes: fadB [SFV_3654] or SFV_2409
   Rhea 31202, 31200; KEGG R04746; MetaNetX MNXR97888

7. Acyl-CoA dehydrogenase (decanoyl-CoA), EC 1.3.99.3
   Decanoyl-CoA (n-C10:0CoA) + FAD <=> Trans-Dec-2-enoyl-CoA + FADH2  (cytosol)
   Genes: yafH [SFV_0307]
   MetaNetX MNXR95298

8. 3-hydroxyacyl-CoA dehydratase (3-hydroxydecanoyl-CoA), EC 4.2.1.17, 4.2.1.74
   (S)-3-Hydroxydecanoyl-CoA <=> Trans-Dec-2-enoyl-CoA + H2O  (cytosol)
   Genes: fadB [SFV_3654] or SFV_2409
   Rhea 31193, 31191; KEGG R04744; MetaNetX MNXR97889

9. Acyl-CoA dehydrogenase (dodecanoyl-CoA), EC 1.3.99.3, 1.3.99.-, 1.3.3.6, 1.3.8.8, 1.3.8.7
   Dodecanoyl-CoA (n-C12:0CoA) + FAD <=> Trans-Dodec-2-enoyl-CoA + FADH2  (cytosol)
   Genes: yafH [SFV_0307]
   Rhea 47298, 47296; KEGG R03857; MetaNetX MNXR95299

10. 3-hydroxyacyl-CoA dehydratase (3-hydroxydodecanoyl-CoA), EC 4.2.1.17, 4.2.1.74
   (S)-3-Hydroxydodecanoyl-CoA <=> Trans-Dodec-2-enoyl-CoA + H2O  (cytosol)
   Genes: fadB [SFV_3654] or SFV_2409
   Rhea 31078, 31075; KEGG R04170; MetaNetX MNXR97890

11. Acyl-CoA dehydrogenase (tetradecanoyl-CoA), EC 1.3.99.3, 1.3.8.9, 1.3.99.-, 1.3.3.6, 1.3.8.8, 1.3.8.7
   FAD + Tetradecanoyl-CoA (n-C14:0CoA) <=> FADH2 + Trans-Tetradec-2-enoyl-CoA  (cytosol)
   Genes: yafH [SFV_0307]
   Rhea 28361, 28358; KEGG R03990; MetaNetX MNXR95300

12. 3-cis-2-trans-enoyl-CoA isomerase, EC 5.3.3.8
   Tetradecenoyl-CoA (n-C14:1CoA) <=> Trans-Tetradec-2-enoyl-CoA  (cytosol)
   Genes: fadB [SFV_3654]
   MetaNetX MNXR96940

13. 3-hydroxyacyl-CoA dehydratase (3-hydroxytetradecanoyl-CoA), EC 4.2.1.17, 4.2.1.74
   (S)-3-Hydroxytetradecanoyl-CoA <=> H2O + Trans-Tetradec-2-enoyl-CoA  (cytosol)
   Genes: fadB [SFV_3654] or SFV_2409
   Rhea 31173, 31171; KEGG R04740; MetaNetX MNXR97891

14. Acyl-CoA dehydrogenase (octadecanoyl-CoA)
   FAD + Stearoyl-CoA (n-C18:0CoA) <=> FADH2 + Trans-Octadec-2-enoyl-CoA  (cytosol)
   Genes: yafH [SFV_0307]
   Rhea 40846, 47240; MetaNetX MNXR95317

15. 3-cis-2-trans-enoyl-CoA isomerase, EC 5.3.3.8
   Octadecenoyl-CoA (n-C18:1CoA) <=> Trans-Octadec-2-enoyl-CoA  (cytosol)
   Genes: fadB [SFV_3654]
   MetaNetX MNXR96942

16. 3-hydroxyacyl-CoA dehydratase (3-hydroxyoctadecanoyl-CoA), EC 4.2.1.134, 4.2.1.17
   (S)-3-Hydroxyoctadecanoyl-CoA <=> H2O + Trans-Octadec-2-enoyl-CoA  (cytosol)
   Genes: fadB [SFV_3654] or SFV_2409
   MetaNetX MNXR97893

17. 3-cis-2-trans-enoyl-CoA isomerase, EC 5.3.3.8
   Hexadecenoyl-CoA (n-C16:1CoA) <=> Trans-Hexadec-2-enoyl-CoA  (cytosol)
   Genes: fadB [SFV_3654]
   MetaNetX MNXR96941

18. Acyl-CoA dehydrogenase (hexadecanoyl-CoA), EC 1.3.99.3, 1.3.8.9, 1.3.99.-, 1.3.3.6, 1.3.8.8, 1.3.8.7
   FAD + Palmitoyl-CoA (n-C16:0CoA) <=> FADH2 + Trans-Hexadec-2-enoyl-CoA  (cytosol)
   Genes: yafH [SFV_0307]
   Rhea 43449, 30748; KEGG R01279; MetaNetX MNXR95301

19. 3-hydroxyacyl-CoA dehydratase (3-hydroxyhexadecanoyl-CoA), EC 4.2.1.17, 4.2.1.74
   (S)-3-Hydroxyhexadecanoyl-CoA <=> H2O + Trans-Hexadec-2-enoyl-CoA  (cytosol)
   Genes: fadB [SFV_3654] or SFV_2409
   Rhea 31163, 31166; KEGG R04738; MetaNetX MNXR97892

20. 3-cis-2-trans-enoyl-CoA isomerase, EC 5.3.3.8
   Hexadecenoyl-CoA (n-C16:1CoA) => Trans-Hexadec-2-enoyl-CoA  (cytosol)
   Genes: fadB [SFV_3654]
   MetaNetX MNXR96941

21. 3-cis-2-trans-enoyl-CoA isomerase, EC 5.3.3.8
   Octadecenoyl-CoA (n-C18:1CoA) => Trans-Octadec-2-enoyl-CoA  (cytosol)
   Genes: fadB [SFV_3654]
   MetaNetX MNXR96942

22. 3-cis-2-trans-enoyl-CoA isomerase, EC 5.3.3.8
   Tetradecenoyl-CoA (n-C14:1CoA) => Trans-Tetradec-2-enoyl-CoA  (cytosol)
   Genes: fadB [SFV_3654]
   MetaNetX MNXR96940

23. Acetyl-CoA C-acetyltransferase, EC 2.3.1.9
   2 Acetyl-CoA <=> Acetoacetyl-CoA + CoA  (cytosol)
   Genes: SFV_2410 or fadA [SFV_3655]
   Rhea 21038, 21037; KEGG R00238; MetaNetX MNXR95194

24. 3-hydroxyacyl-CoA dehydrogenase (acetoacetyl-CoA), EC 1.1.1.35
   Acetoacetyl-CoA + H+ + NADH <=> (S)-3-Hydroxybutanoyl-CoA + NAD+  (cytosol)
   Genes: fadB [SFV_3654] or SFV_2409
   Rhea 30801, 30802; KEGG R01975; MetaNetX MNXR100541

25. 3-hydroxyacyl-CoA dehydrogenase (acetoacetyl-CoA), EC 1.1.1.35
   (S)-3-Hydroxybutanoyl-CoA + NAD+ => Acetoacetyl-CoA + H+ + NADH  (cytosol)
   Genes: fadB [SFV_3654] or SFV_2409
   Rhea 30801, 30802; KEGG R01975; MetaNetX MNXR100541

26. Acetyl-CoA C-acyltransferase (butanoyl-CoA) (r), EC 2.3.1.9, 2.3.1.16
   Acetyl-CoA + Butanoyl-CoA <=> 3-Oxohexanoyl-CoA + CoA  (cytosol)
   Genes: SFV_2410 or fadA [SFV_3655]
   Rhea 31114, 31113; KEGG R01177; MetaNetX MNXR95196

27. 3-hydroxyacyl-CoA dehydrogenase (3-oxohexanoyl-CoA), EC 1.1.1.35, 1.1.1.211
   3-Oxohexanoyl-CoA + H+ + NADH <=> (S)-3-Hydroxyhexanoyl-CoA + NAD+  (cytosol)
   Genes: fadB [SFV_3654] or SFV_2409
   Rhea 31145, 31144; KEGG R04748; MetaNetX MNXR100543

28. 3-hydroxyacyl-CoA dehydrogenase (3-oxohexanoyl-CoA), EC 1.1.1.35, 1.1.1.211
   (S)-3-Hydroxyhexanoyl-CoA + NAD+ => 3-Oxohexanoyl-CoA + H+ + NADH  (cytosol)
   Genes: fadB [SFV_3654] or SFV_2409
   Rhea 31145, 31144; KEGG R04748; MetaNetX MNXR100543

29. Acetyl-CoA C-acyltransferase (hexanoyl-CoA) (r), EC 2.3.1.9
   Acetyl-CoA + Hexanoyl-CoA (n-C6:0CoA) <=> 3-Oxooctanoyl-CoA + CoA  (cytosol)
   Genes: SFV_2410 or fadA [SFV_3655]
   MetaNetX MNXR95197

30. 3-hydroxyacyl-CoA dehydrogenase (3-oxooctanoyl-CoA), EC 1.1.1.35, 1.1.1.211
   3-Oxooctanoyl-CoA + H+ + NADH <=> (S)-3-Hydroxyoctanoyl-CoA + NAD+  (cytosol)
   Genes: fadB [SFV_3654] or SFV_2409
   Rhea 31196, 31198; KEGG R04745; MetaNetX MNXR100544

31. 3-hydroxyacyl-CoA dehydrogenase (3-oxooctanoyl-CoA), EC 1.1.1.35, 1.1.1.211
   (S)-3-Hydroxyoctanoyl-CoA + NAD+ => 3-Oxooctanoyl-CoA + H+ + NADH  (cytosol)
   Genes: SFV_2409 or fadB [SFV_3654]
   Rhea 31196, 31198; KEGG R04745; MetaNetX MNXR100544

32. Acetyl-CoA C-acyltransferase (octanoyl-CoA) (r), EC 2.3.1.9, 2.3.1.16
   Acetyl-CoA + Octanoyl-CoA (n-C8:0CoA) <=> 3-Oxodecanoyl-CoA + CoA  (cytosol)
   Genes: SFV_2410 or fadA [SFV_3655]
   Rhea 31087, 31089; KEGG R03778; MetaNetX MNXR95198

33. 3-hydroxyacyl-CoA dehydrogenase (3-oxodecanoyl-CoA), EC 1.1.1.35, 1.1.1.211
   3-Oxodecanoyl-CoA + H+ + NADH <=> (S)-3-Hydroxydecanoyl-CoA + NAD+  (cytosol)
   Genes: fadB [SFV_3654] or SFV_2409
   Rhea 31190, 31187; KEGG R04743; MetaNetX MNXR100545

34. 3-hydroxyacyl-CoA dehydrogenase (3-oxodecanoyl-CoA), EC 1.1.1.35, 1.1.1.211
   (S)-3-Hydroxydecanoyl-CoA + NAD+ => 3-Oxodecanoyl-CoA + H+ + NADH  (cytosol)
   Genes: fadB [SFV_3654] or SFV_2409
   Rhea 31190, 31187; KEGG R04743; MetaNetX MNXR100545

35. Acetyl-CoA C-acyltransferase (decanoyl-CoA) (r), EC 2.3.1.9
   Acetyl-CoA + Decanoyl-CoA (n-C10:0CoA) <=> 3-Oxododecanoyl-CoA + CoA  (cytosol)
   Genes: SFV_2410 or fadA [SFV_3655]
   MetaNetX MNXR95199

36. 3-hydroxyacyl-CoA dehydrogenase (3-oxododecanoyl-CoA), EC 1.1.1.35, 1.1.1.211
   3-Oxododecanoyl-CoA + H+ + NADH <=> (S)-3-Hydroxydodecanoyl-CoA + NAD+  (cytosol)
   Genes: fadB [SFV_3654] or SFV_2409
   Rhea 31182, 31181; KEGG R04741; MetaNetX MNXR100546

37. 3-hydroxyacyl-CoA dehydrogenase (3-oxododecanoyl-CoA), EC 1.1.1.35, 1.1.1.211
   (S)-3-Hydroxydodecanoyl-CoA + NAD+ => 3-Oxododecanoyl-CoA + H+ + NADH  (cytosol)
   Genes: fadB [SFV_3654] or SFV_2409
   Rhea 31182, 31181; KEGG R04741; MetaNetX MNXR100546

38. Acetyl-CoA C-acyltransferase (dodecanoyl-CoA) (r), EC 2.3.1.9, 2.3.1.16
   Acetyl-CoA + Dodecanoyl-CoA (n-C12:0CoA) <=> 3-Oxotetradecanoyl-CoA + CoA  (cytosol)
   Genes: SFV_2410 or fadA [SFV_3655]
   Rhea 31093, 31094; KEGG R03858; MetaNetX MNXR95201

39. 3-hydroxyacyl-CoA dehydrogenase (3-oxotetradecanoyl-CoA), EC 1.1.1.35, 1.1.1.211
   3-Oxotetradecanoyl-CoA + H+ + NADH <=> (S)-3-Hydroxytetradecanoyl-CoA + NAD+  (cytosol)
   Genes: fadB [SFV_3654] or SFV_2409
   Rhea 31169, 31167; KEGG R04739; MetaNetX MNXR100547

40. 3-hydroxyacyl-CoA dehydrogenase (3-oxotetradecanoyl-CoA), EC 1.1.1.35, 1.1.1.211
   (S)-3-Hydroxytetradecanoyl-CoA + NAD+ => 3-Oxotetradecanoyl-CoA + H+ + NADH  (cytosol)
   Genes: fadB [SFV_3654] or SFV_2409
   Rhea 31169, 31167; KEGG R04739; MetaNetX MNXR100547

41. Acetyl-CoA C-acyltransferase (tetradecanoyl-CoA) (r), EC 2.3.1.9, 2.3.1.16, 2.3.1.155
   Acetyl-CoA + Tetradecanoyl-CoA (n-C14:0CoA) <=> 3-Oxohexadecanoyl-CoA + CoA  (cytosol)
   Genes: SFV_2410 or fadA [SFV_3655]
   Rhea 18163, 18164; KEGG R03991; MetaNetX MNXR95203

42. 3-hydroxyacyl-CoA dehydrogenase (3-oxohexadecanoyl-CoA), EC 1.1.1.35, 1.1.1.211
   3-Oxohexadecanoyl-CoA + H+ + NADH <=> (S)-3-Hydroxyhexadecanoyl-CoA + NAD+  (cytosol)
   Genes: fadB [SFV_3654] or SFV_2409
   Rhea 31161, 31160; KEGG R04737; MetaNetX MNXR100548

43. 3-hydroxyacyl-CoA dehydrogenase (3-oxohexadecanoyl-CoA), EC 1.1.1.35, 1.1.1.211
   (S)-3-Hydroxyhexadecanoyl-CoA + NAD+ => 3-Oxohexadecanoyl-CoA + H+ + NADH  (cytosol)
   Genes: fadB [SFV_3654] or SFV_2409
   Rhea 31161, 31160; KEGG R04737; MetaNetX MNXR100548

44. Acetyl-CoA acyltransferase (hexadecanoyl-CoA), (r)
   3-Oxooctadecanoyl-CoA + CoA <=> Acetyl-CoA + Palmitoyl-CoA (n-C16:0CoA)  (cytosol)
   Genes: SFV_2410 or fadA [SFV_3655]
   Rhea 35282, 35280; MetaNetX MNXR95204

45. Acetyl-CoA carboxylase, EC 6.4.1.2
   Acetyl-CoA + ATP + Bicarbonate => ADP + H+ + Malonyl CoA + Phosphate  (cytosol)
   Genes: accA [SFV_0168] and accD [SFV_2385] and accB [SFV_3280] and accC [SFV_3281]
   Rhea 11308, 11311; KEGG R00742; MetaNetX MNXR95219

46. Malonyl-CoA-ACP transacylase, EC 2.3.1.85, 2.3.1.86, 2.3.1.0, 2.3.1.39, 2.3.1.-
   Acyl carrier protein + Malonyl CoA <=> CoA + Malonyl-[acyl-carrier protein]  (cytosol)
   Genes: acpP [SFV_1114] and fabD [SFV_1112]
   KEGG R01626; MetaNetX MNXR101421

47. Beta-ketoacyl-ACP synthase, EC 2.3.1.180, 2.3.1.85, 2.3.1.86, 2.3.1.179, 2.3.1.-, 2.3.1.41
   Acetyl-ACP + H+ + Malonyl-[acyl-carrier protein] => Acyl carrier protein + Acetoacetyl-ACP + CO2  (cytosol)
   Genes: fabB [SFV_2392] or fabF [SFV_1115]
   KEGG R04355; MetaNetX MNXR100912

48. Acetyl-CoA ACP transacylase, EC 2.3.1.180, 2.3.1.85, 2.3.1.86, 2.3.1.179, 2.3.1.-, 2.3.1.38, 2.3.1.41
   Acyl carrier protein + Acetyl-CoA <=> Acetyl-ACP + CoA  (cytosol)
   Genes: acpP [SFV_1114] and fabH [SFV_1111]
   KEGG R01624; MetaNetX MNXR95376

49. Beta-ketoacyl-ACP synthase (2), EC 2.3.1.180
   Acetyl-CoA + H+ + Malonyl-[acyl-carrier protein] => Acetoacetyl-ACP + CO2 + CoA  (cytosol)
   Genes: fabH [SFV_1111]
   KEGG R10707; MetaNetX MNXR100913

50. Malonyl-ACP decarboxylase, EC 4.1.1.87
   H+ + Malonyl-[acyl-carrier protein] => Acetyl-ACP + CO2  (cytosol)
   Genes: fabB [SFV_2392]
   KEGG R09482; MetaNetX MNXR101327

51. 3-hydroxyacyl-CoA dehydrogenase (3-oxooctadecanoyl-CoA), peroxisomal, EC 1.1.1.35
   3-Oxooctadecanoyl-CoA + H+ + NADH <=> (S)-3-Hydroxyoctadecanoyl-CoA + NAD+  (cytosol)
   Genes: fadB [SFV_3654] or SFV_2409
   MetaNetX MNXR100549

52. 3-hydroxyacyl-CoA dehydrogenase (3-oxooctadecanoyl-CoA), EC 1.1.1.35
   (S)-3-Hydroxyoctadecanoyl-CoA + NAD+ => 3-Oxooctadecanoyl-CoA + H+ + NADH  (cytosol)
   Genes: fadB [SFV_3654] or SFV_2409
   MetaNetX MNXR100549